Receptor: IL1R1
Organism: Homo sapiens
Protein name: Interleukin-1 receptor type 1

Ligands in cell-cell communication lists:
IL1A (Interleukin-1 alpha): listed by Baccin 2019 (via LIANA), CellCall (via LIANA), CellTalkDB, ConnectomeDB2025, EMBRACE (via LIANA), Guide to Pharmacology (via LIANA), Kirouac 2010 (via LIANA), LRdb, NicheNet v1, NicheNet v2, OmniPath ligrecextra, Pavlicev 2017, Qiao 2014, Ramilowski 2015, Raredon 2019, connectomeDB2020, iTALK; secreted ligand; literature supported; stimulation; cytokine; Interleukins; PMID 2946959, 9565970, 8142597, 7692435, 19479203, 7775431, 7964161, 17507369, 23331499
IL1B (Interleukin-1 beta): listed by Baccin 2019 (via LIANA), CellCall (via LIANA), CellTalkDB, ConnectomeDB2025, EMBRACE (via LIANA), Guide to Pharmacology (via LIANA), HPMR (via LIANA), LRdb, NicheNet v1, NicheNet v2, OmniPath ligrecextra, Pavlicev 2017, Qiao 2014, Ramilowski 2015, Raredon 2019, connectomeDB2020, iTALK; secreted ligand; literature supported; stimulation; cytokine; Interleukins; PMID 9062193, 62193, 9820540, 8142597, 2946959, 9625767, 7878046, 22426547, 7775431, 23431173, 24166242, 17145710, 23331499
IL1RN (Interleukin-1 receptor antagonist protein): listed by Baccin 2019 (via LIANA), CellTalkDB, Cellinker (via LIANA), ConnectomeDB2025, EMBRACE (via LIANA), Guide to Pharmacology (via LIANA), ICELLNET (via LIANA), ICELLNET v2, LRdb, NicheNet v1, NicheNet v2, OmniPath ligrecextra, Pavlicev 2017, Ramilowski 2015, Raredon 2019, connectomeDB2020, iTALK; Cytokine: IL1 family; secreted ligand; literature supported; inhibition; cytokine; Interleukins; PMID 20959797, 24332029, 11641511, 9062194, 7589429, 8142597, 33961781, 2876877, 17145710
IL1F10 (Interleukin-1 family member 10): listed by Baccin 2019 (via LIANA), CellTalkDB, Cellinker (via LIANA), ConnectomeDB2025, LIANA consensus, LRdb, NicheNet v1, NicheNet v2, OmniPath ligrecextra, Ramilowski 2015, connectomeDB2020, iTALK; secreted ligand; literature supported; predicted; cytokine; PMID 11278614, 26892022
IL1RAP (Interleukin-1 receptor accessory protein): listed by Cellinker (via LIANA)
IL33 (Interleukin-33): listed by NicheNet v1; predicted
IL38: listed by Qiao 2014